The BhlA Holin (BhlA Holin) Family (TC 1.E.27)

Transporter Classification Database family. Class 1: Channels/Pores; subclass 1.E: Holins.

A 71 aa BhlA bacteriocin-related holin-like peptide with 1 N-terminal TMS is encoded upstream of a gene encoding an 86 aa holin-like peptide, XhlB in the genome of Bacillus pumilus strain WAPB4 (Aunpad and Panbangred 2012). XhlB is composed of two putative transmembrane domains separated by a β-turn and numerous charged residues in the C-terminus. Dual start motifs were found in both BhlA and XhlB. To analyze the effect of BhlA on bacteria cells, its ORF was cloned and expressed in Escherichia coli. Expression of BhlA was toxic, and the site of action was in the cell membrane, causing death by membrane disruption as demonstrated by transmission electron microscopy (Aunpad and Panbangred 2012).